# NorR regulon

Organism: Shewanella sp ANA-3
Source: RegPrecise 3
Regulator type: Transcription factor
Regulation mode: activator (repressor)
Size: 2 genes in 2 operons
Method: comparative genomics reconstruction; positions are relative to the first gene's start codon

Regulated operons:
Operon norB
  Sites: CATTGTGTTATCGACATAC at -203 (score 3.6); AGCTGTCATAAAGACAATC at -174 (score 4.9); CACTGTCATATCAACAATC at -156 (score 4.5); CAGTATCAAAAAGACAATC at -131 (score 4.6)
  norB (Shewana3_0846): Nitric-oxide reductase (EC 1.7.99.7), quinol-dependent
Operon norR
  Sites: AGGTGTCGTTTAGGCACCT at -166 (score 3.7); CTGTGTCAATATAACAATC at -58 (score 4.6)
  norR (Shewana3_0845): anaerobic nitric oxide reductase transcription regulator, Fis family

Biological process: Nitrosative stress response
Effector: Nitric oxide
Regulator family: Fis
Regulator locus tag: Shewana3_0845
Regulog: NorR - Shewanellaceae
